Olfr915 (MGI:MGI:3030749)
GO-CAM causal activity model. Organism: Mus musculus.

Annotated activities:
- Or8b1d acts causally upstream of or within G protein-coupled receptor signaling pathway [PMID 14611657]
- Or8b1d acts causally upstream of or within sensory perception of smell [PMID 14611657]
- Or8b1d has olfactory receptor activity [PMID 14611657]
Other statements:
- Or8b1d (located in membrane) [PMID 14611657]